Psd3 (MGI:MGI:1918215)
GO-CAM causal activity model. Organism: Mus musculus.

Annotated activities:
- Psd3 has guanyl-nucleotide exchange factor activity [PMID 16707115]
- Psd3 acts causally upstream of or within ARF protein signal transduction [PMID 16707115]
Other statements:
- Psd3 (located in membrane (part of brain)) [PMID 16707115]